# Pcyox1l, prenylcysteine oxidase 1 like (Rattus norvegicus)

Lipid-related gene in the LIPID MAPS Proteome Database (LMP013288). Gene ID 307396. UniProt B5DEI0.

Synonyms: RGD1563290;
Alternate names: prenylcysteine oxidase-like;
Map Location: 18q12.1
GO function: prenylcysteine oxidase activity (IEA)
GO process: prenylcysteine catabolic process (IEA)
GO component: membrane (IEA)
Domains: Prenylcysteine lyase; Prenylcysteine oxidase